Organism: Bacillus cereus (strain 03BB102)

Sub-pathway: 2-hydroxy-3-oxobutyl phosphate from D-ribulose 5-phosphate
Step 1 of 1: Riboflavin biosynthesis protein RibBA, gene ribBA (BCA_4224), UniProt C1EQY5, EC 4.1.99.12, 3.5.4.25
  D-ribulose 5-phosphate = (2S)-2-hydroxy-3-oxobutyl phosphate + formate + H(+) [RHEA:18457]
  GTP + 4 H2O = 2,5-diamino-6-hydroxy-4-(5-phosphoribosylamino)-pyrimidine + formate + 2 phosphate + 3 H(+) [RHEA:23704]
  Cofactors: Mg(2+), Mn(2+), Zn(2+)
  Evidence for the pathway: by sequence model

Sub-pathway: 5-amino-6-(D-ribitylamino)uracil from GTP
Step 1 of 4: Riboflavin biosynthesis protein RibBA, gene ribBA (BCA_4224), UniProt C1EQY5, EC 4.1.99.12, 3.5.4.25
  D-ribulose 5-phosphate = (2S)-2-hydroxy-3-oxobutyl phosphate + formate + H(+) [RHEA:18457]
  GTP + 4 H2O = 2,5-diamino-6-hydroxy-4-(5-phosphoribosylamino)-pyrimidine + formate + 2 phosphate + 3 H(+) [RHEA:23704]
  Cofactors: Mg(2+), Mn(2+), Zn(2+)
  Evidence for the pathway: by sequence model

Sub-pathway: riboflavin from 2-hydroxy-3-oxobutyl phosphate and 5-amino-6-(D-ribitylamino)uracil
Step 1 of 2: 6,7-dimethyl-8-ribityllumazine synthase, gene ribH (BCA_4225), UniProt C1EQY6, EC 2.5.1.78
  (2S)-2-hydroxy-3-oxobutyl phosphate + 5-amino-6-(D-ribitylamino)uracil = 6,7-dimethyl-8-(1-D-ribityl)lumazine + phosphate + 2 H2O + H(+) [RHEA:26152]
  Function: Catalyzes the formation of 6,7-dimethyl-8-ribityllumazine by condensation of 5-amino-6-(D-ribitylamino)uracil with 3,4-dihydroxy-2-butanone 4-phosphate. This is the penultimate step in the biosynthesis of riboflavin.
  Evidence for the pathway: by sequence model

Pathway: riboflavin biosynthesis (cofactor biosynthesis) in Bacillus cereus (strain 03BB102).
